SynGO synapse annotation of Synj1
Organism: Mus musculus
Type: Gene Ontology causal activity model
Rationale: Fig.1: "Increased AMPA mEPSC amplitudes in hippocampal neuron from SJ1-KO mice" Fig.3: "Both SJ1-145 and SJ1-170 revert the increase in mEPSC amplitude observed in SJ1-KO neurons" Fig.4: "The phosphatase activity of SJ1 is necessary to restore normal mEPSC amplitude in SJ1-KO mice" Fig.5: "Internalization of AMPA receptors following the application of NMDA is impaired in SJ1-KO neurons". Experimental description: - "Primary hippocampal neuronal cultures were prepared as described (51) from newborn littermates derived from the mating of mice heterozygous for the SJ1 null mutation (14)." - Species of over-expressed Synaptojanin 1 is not stated in the publication.

Annotated activities:
1. activity of Synj1 [cell-based assay, genetically encoded fluorescent electrophysiology assay, knockout, over expression analysis, patch-clamp recording: PMID 18987319]
   part of: regulation of postsynaptic neurotransmitter receptor internalization (occurs in glutamatergic synapse (part of hippocampal formation)) [PMID 18987319]

Gene products: Synj1